MNXR198671: tenuazonic acid synthetase

Reaction: acetoacetyl-CoA (MNXM1103802) + ATP (MNXM3) + L-isoleucine (MNXM728337) = diphosphate (MNXM11) + Tenuazonic acid (MNXM1364537) + 2 H(+) (MNXM1) + CoA (MNXM727276) + AMP (MNXM728294)
Mass and charge balanced.
Compounds:
- acetoacetyl-CoA (MNXM1103802; chebi:57286), C25H36N7O18P3S, charge -4, SMILES CC(=O)CC(=O)SCCNC(=O)CCNC(=O)[C@H](O)C(C)(C)COP(=O)([O-])OP(=O)([O-])OC[C@H]1O[C@@H](N2C=NC3=C2N=CN=C3N)[C@H](O)[C@@H]1OP(=O)([O-])[O-]
- ATP (MNXM3; chebi:30616), C10H12N5O13P3, charge -4, SMILES NC1=NC=NC2=C1N=CN2[C@@H]1O[C@H](COP(=O)([O-])OP(=O)([O-])OP(=O)([O-])[O-])[C@@H](O)[C@H]1O
- L-isoleucine (MNXM728337; chebi:58045), C6H13NO2, charge 0, SMILES CC[C@H](C)[C@H]([NH3+])C(=O)[O-]
- diphosphate (MNXM11; chebi:33019), HO7P2, charge -3, SMILES [H]OP(=O)([O-])OP(=O)([O-])[O-]
- Tenuazonic acid (MNXM1364537; seedM:cpd05418), C10H14NO3, charge -1, SMILES CC[C@H](C)[C@@H]1NC(=O)C(C(C)=O)=C1[O-]
- H(+) (MNXM1; mnx:PROTON), H, charge 1, SMILES [H+]
- CoA (MNXM727276; chebi:57287), C21H32N7O16P3S, charge -4, SMILES CC(C)(COP(=O)([O-])OP(=O)([O-])OC[C@H]1O[C@@H](N2C=NC3=C2N=CN=C3N)[C@H](O)[C@@H]1OP(=O)([O-])[O-])[C@@H](O)C(=O)NCCC(=O)NCCS
- AMP (MNXM728294; chebi:456215), C10H12N5O7P, charge -2, SMILES NC1=NC=NC2=C1N=CN2[C@@H]1O[C@H](COP(=O)([O-])[O-])[C@@H](O)[C@H]1O
EC numbers: 6.3.2.50 (tenuazonic acid synthetase)

The same reaction in each source database:
- ModelSEED rxn44875: ATP + Acetoacetyl-CoA + L-Isoleucine = CoA + PPi + AMP + 3 H+ + Tenuazonic acid
